Disease: Gonococcal infection
KEGG disease H00315
Also called: Gonorrhea
Category: Bacterial infectious disease

Gonorrhea is an ancient disease caused by the strict human pathogen Neisseria gonorrhoeae. It remains a major public health concern and multidrug-resistant forms of gonorrhea have been discovered.

Pathogens
Neisseria gonorrhoeae

Drugs
Doxycycline
Doxycycline hyclate
Doxycycline calcium
Erythromycin lactobionate
Ampicillin hydrate
Amoxicillin
Penicillin G potassium
Cefuroxime axetil
Cefuroxime sodium
Cefixime
Ciprofloxacin hydrochloride
Zoliflodacin

Classification
Human diseases in ICD-11 classification > 01 Certain infectious or parasitic diseases > Predominantly sexually transmitted infections > Gonococcal infection > 1A70  Gonococcal genitourinary infection
Human diseases in ICD-11 classification > 01 Certain infectious or parasitic diseases > Predominantly sexually transmitted infections > Gonococcal infection > 1A71  Gonococcal pelviperitonitis
Human diseases in ICD-11 classification > 01 Certain infectious or parasitic diseases > Predominantly sexually transmitted infections > Gonococcal infection > 1A72  Gonococcal infection of other sites
Genome-based classification of infectious diseases > Bacterial infections > Infections caused by beta proteobacteria
Infectious diseases by law in Japan [br08406.html]

Cross-references
ICD-11: 1A70 1A71 1A72
MeSH: D006069
MedlinePlus: 007267

References
Campos-Outcalt D. CDC update on gonorrhea: expand treatment to limit resistance. J Fam Pract 60:736-40 (2011) PMID:22163356 [drug]
Unemo M and Shafer WM. Antibiotic resistance in Neisseria gonorrhoeae: origin, evolution, and lessons learned for the future. Ann N Y Acad Sci 1230:E19-28 (2011) doi:10.1111/j.1749-6632.2011.06215.x
